# SNARE complex (Bet1, Gosr1, Gosr2, Scfd1, Sec22b, Stx5)
Organism: Rattus norvegicus
Source: CORUM 5.0

Subunits:
Bet1
Gosr1
Gosr2
Scfd1
Sec22b
Stx5